# Glipizide (USP/INN)
KEGG drug D00335
Also called: Glucotrol (TN)

Properties
  Formula: C21H27N5O4S
  Exact mass: 445.1784
  Mol weight: 445.54

Efficacy
  Antidiabetic, Hypoglycemic, Sulfonylurea receptor agonist

Diseases
  Type II diabetes mellitus

Targets
  ABCC8 (SUR1)

Pathways of the targets
  ABC transporters (hsa02010)
  Insulin secretion (hsa04911)
  Type II diabetes mellitus (hsa04930)

Class
  Antidiabetic agent
  DG01508  Sulfonylurea receptor agonist
  DG01734  Sulfonylurea
  DG02044  Hypoglycemic agent
  DG01734  Sulfonylurea

Products
  GLIPIZIDE (A-S Medication Solutions), GLIPIZIDE (A-S Medication Solutions), GLIPIZIDE (A-S Medication Solutions), GLIPIZIDE (A-S Medication Solutions), GLIPIZIDE (A-S Medication Solutions), GLIPIZIDE (A-S Medication Solutions), GLIPIZIDE (A-S Medication Solutions), GLIPIZIDE (A-S Medication Solutions), GLIPIZIDE (A-S Medication Solutions), GLIPIZIDE (A-S Medication Solutions), GLIPIZIDE (A-S Medication Solutions), GLIPIZIDE (A-S Medication Solutions), GLIPIZIDE (A-S Medication Solutions), GLIPIZIDE (A-S Medication Solutions), GLIPIZIDE (A-S Medication Solutions), GLIPIZIDE (A-S Medication Solutions), GLIPIZIDE (ANI Pharmaceuticals), GLIPIZIDE (Actavis Pharma), GLIPIZIDE (Actavis Pharma), GLIPIZIDE (Advagen Pharma Limited), GLIPIZIDE (Advanced Rx of Tennessee), GLIPIZIDE (Advanced Rx of Tennessee), GLIPIZIDE (American Health Packaging), GLIPIZIDE (American Health Packaging), GLIPIZIDE (American Health Packaging), GLIPIZIDE (Aphena Pharma Solutions - Tennessee), GLIPIZIDE (Aphena Pharma Solutions - Tennessee), GLIPIZIDE (Aphena Pharma Solutions - Tennessee), GLIPIZIDE (Aphena Pharma Solutions - Tennessee), GLIPIZIDE (Apotex Corp.), GLIPIZIDE (Aurobindo Pharma Limited), GLIPIZIDE (Aurobindo Pharma Limited), GLIPIZIDE (AvPAK), GLIPIZIDE (Bryant Ranch Prepack), GLIPIZIDE (Bryant Ranch Prepack), GLIPIZIDE (Bryant Ranch Prepack), GLIPIZIDE (Bryant Ranch Prepack), GLIPIZIDE (Bryant Ranch Prepack), GLIPIZIDE (Bryant Ranch Prepack), GLIPIZIDE (Bryant Ranch Prepack), GLIPIZIDE (Bryant Ranch Prepack), GLIPIZIDE (Bryant Ranch Prepack), GLIPIZIDE (Bryant Ranch Prepack), GLIPIZIDE (Bryant Ranch Prepack), GLIPIZIDE (Bryant Ranch Prepack), GLIPIZIDE (Bryant Ranch Prepack), GLIPIZIDE (Cardinal Health 107), GLIPIZIDE (Coupler LLC), GLIPIZIDE (Coupler LLC), GLIPIZIDE (Golden State Medical Supply), GLIPIZIDE (Legacy Pharmaceutical Packaging), GLIPIZIDE (Major Pharmaceuticals), GLIPIZIDE (NCS HealthCare of KY), GLIPIZIDE (NORTHWIND PHARMACEUTICALS), GLIPIZIDE (Northstar Rx LLC.), GLIPIZIDE (Northwind Pharmaceuticals), GLIPIZIDE (Northwind Pharmaceuticals), GLIPIZIDE (Northwind Pharmaceuticals), GLIPIZIDE (Northwind Pharmaceuticals), GLIPIZIDE (Northwind Pharmaceuticals), GLIPIZIDE (Northwind Pharmaceuticals), GLIPIZIDE (Northwind Pharmaceuticals), GLIPIZIDE (Northwind Pharmaceuticals), GLIPIZIDE (NuCare Pharmaceuticals), GLIPIZIDE (NuCare Pharmaceuticals), GLIPIZIDE (NuCare Pharmaceuticals), GLIPIZIDE (NuCare Pharmaceuticals), GLIPIZIDE (NuCare Pharmaceuticals), GLIPIZIDE (NuCare Pharmaceuticals), GLIPIZIDE (NuCare Pharmaceuticals), GLIPIZIDE (NuCare Pharmaceuticals), GLIPIZIDE (NuCare Pharmaceuticals), GLIPIZIDE (Oxford Pharmaceuticals), GLIPIZIDE (PD-Rx Pharmaceuticals), GLIPIZIDE (PD-Rx Pharmaceuticals), GLIPIZIDE (PD-Rx Pharmaceuticals), GLIPIZIDE (PD-Rx Pharmaceuticals), GLIPIZIDE (PD-Rx Pharmaceuticals), GLIPIZIDE (PD-Rx Pharmaceuticals), GLIPIZIDE (PD-Rx Pharmaceuticals), GLIPIZIDE (Preferred Pharmaceuticals Inc..), GLIPIZIDE (Preferred Pharmaceuticals), GLIPIZIDE (Preferred Pharmaceuticals), GLIPIZIDE (Preferred Pharmaceuticals), GLIPIZIDE (Preferred Pharmaceuticals), GLIPIZIDE (Preferred Pharmaceuticals), GLIPIZIDE (Preferred Pharmaceuticals), GLIPIZIDE (Preferred Pharmaceuticals), GLIPIZIDE (Proficient Rx LP), GLIPIZIDE (Proficient Rx LP), GLIPIZIDE (Proficient Rx LP), GLIPIZIDE (Proficient Rx LP), GLIPIZIDE (QPharma), GLIPIZIDE (REMEDYREPACK), GLIPIZIDE (REMEDYREPACK), GLIPIZIDE (REMEDYREPACK), GLIPIZIDE (REMEDYREPACK), GLIPIZIDE (REMEDYREPACK), GLIPIZIDE (REMEDYREPACK), GLIPIZIDE (REMEDYREPACK), GLIPIZIDE (REMEDYREPACK), GLIPIZIDE (REMEDYREPACK), GLIPIZIDE (REMEDYREPACK), GLIPIZIDE (REMEDYREPACK), GLIPIZIDE (REMEDYREPACK), GLIPIZIDE (REMEDYREPACK), GLIPIZIDE (Redpharm drug), GLIPIZIDE (Rising Pharma Holdings), GLIPIZIDE (ST. MARY'S MEDICAL PARK PHARMACY), GLIPIZIDE (ST. MARY'S MEDICAL PARK PHARMACY), GLIPIZIDE (St. Mary's Medical Park Pharmacy), GLIPIZIDE (St. Mary's Medical Park Pharmacy), GLIPIZIDE (St. Mary's Medical Park Pharmacy), GLIPIZIDE (TruPharma LLC), GLIPIZIDE ER (DIRECT RX)

Classification
  Anatomical Therapeutic Chemical (ATC) classification > A ALIMENTARY TRACT AND METABOLISM > A10 DRUGS USED IN DIABETES > A10B BLOOD GLUCOSE LOWERING DRUGS, EXCL. INSULINS > A10BB Sulfonylureas > A10BB07 Glipizide
  USP drug classification > Blood Glucose Regulators > Antidiabetic Agents > Sulfonylureas > Glipizide
  Drug groups > Antidiabetic agent > DG01508  Sulfonylurea receptor agonist > DG01734  Sulfonylurea
  Drug groups > Antidiabetic agent > DG02044  Hypoglycemic agent > DG01734  Sulfonylurea
  Drug classes > Antidiabetic agent > DG01734  Sulfonylurea
  Drug classes > Antidiabetic agent > DG02044  Hypoglycemic agent
  Target-based classification of drugs > Transporters > ABC transporters > ABCC subfamily > ABCC8 (SUR1)
  Pharmacogenomic biomarkers [br08341.html] > Polymorphisms and mutations affecting drug response

Comment
  Sulfonylurea
  ATC code: A10BB07
  Product: D00335<US>
  Product (mixture): D10265<US>

Cross-references
  CAS: 29094-61-9
  PubChem: 7847401
  LigandBox: D00335
  NIKKAJI: J20.336J
